MNXR183778: reaction in the MetaNetX namespace

Reaction: H(+) (MNXM1) + N(pros)-phospho-L-histidine residue (MNXM726468) + (2R)-3-phosphoglycerate (MNXM727604) = Protein-Histidines (MNXM680853) + (2R)-2,3-bisphosphoglycerate (MNXM892)
Mass and charge balanced.
Compounds:
- H(+) (MNXM1; mnx:PROTON), H, charge 1, SMILES [H+]
- N(pros)-phospho-L-histidine residue (MNXM726468; chebi:64837), C6H6N3O4P*2, charge -2, SMILES [*]N[C@@H](CC1=CN=CN1P(=O)([O-])[O-])C([*])=O
- (2R)-3-phosphoglycerate (MNXM727604; chebi:58272), C3H4O7P, charge -3, SMILES O=C([O-])[C@H](O)COP(=O)([O-])[O-]
- Protein-Histidines (MNXM680853; seedM:cpd27934), C6H8N3O*2, charge 1, SMILES [*][NH2+][C@@H](CC1=CNC=N1)C([*])=O
- (2R)-2,3-bisphosphoglycerate (MNXM892; chebi:58248), C3H3O10P2, charge -5, SMILES O=C([O-])[C@@H](COP(=O)([O-])[O-])OP(=O)([O-])[O-]

The same reaction in each source database:
- ModelSEED rxn40975: DPG + Protein-Histidines = 3-Phosphoglycerate + PTSH-PHOSPHORYLATED
